MNXR158339: HMR 0391

Reaction: H(+) [side 1] + ADP [side 1] + lynenic acid [side 2] + phosphate [side 1] = ATP [side 1] + lynenic acid [side 1] + H2O [side 1]
Mass and charge balanced. Transport between compartments.

The same reaction in each source database:
- BiGG HMR_0391 (HMR 0391): ADP C10H12N5O10P2 [cytosol] + H+ [cytosol] + Phosphate [cytosol] + 10Z,13Z,16Z,19Z-Docosatetraenoic Acid [extracellular] = ATP C10H12N5O13P3 [cytosol] + H2O H2O [cytosol] + 10Z,13Z,16Z,19Z-Docosatetraenoic Acid [cytosol]
- VMH HMR_0391: Water [cytosol] + ATP [cytosol] + 10Z,13Z,16Z,19Z-Docosatetraenoic Acid [cytosol] => h [cytosol] + ADP [cytosol] + hydrogenphosphate [cytosol] + 10Z,13Z,16Z,19Z-Docosatetraenoic Acid [extracellular]
